# Intestinal Diseases
Organism: Homo sapiens
Source: DisGeNet, disease

Members (6):
- DDIT3, MYO5B, NOS2, PPIF, SAMD9, SGO1